Pathway: peptidoglycan biosynthesis
Organism: Histophilus somni (strain 2336) (Haemophilus somnus)

Class: Cell wall biogenesis

Member: D-alanine--D-alanine ligase, gene ddl (HSM_0630), UniProt B0US69, EC 6.3.2.4
  2 D-alanine + ATP = D-alanyl-D-alanine + ADP + phosphate + H(+) [RHEA:11224]
  Cofactors: Mg(2+), Mn(2+)
  Location: Cytoplasm
  Evidence for the pathway: by sequence model
Member: Phospho-N-acetylmuramoyl-pentapeptide-transferase, gene mraY (HSM_0625), UniProt B0US64, EC 2.7.8.13
  UDP-N-acetyl-alpha-D-muramoyl-L-alanyl-gamma-D-glutamyl-meso-2,6-diaminopimeloyl-D-alanyl-D-alanine + di-trans,octa-cis-undecaprenyl phosphate = di-trans,octa-cis-undecaprenyl diphospho-N-acetyl-alpha-D-muramoyl-L-alanyl-D-glutamyl-meso-2,6-diaminopimeloyl-D-alanyl-D-alanine + UMP [RHEA:28386]
  Cofactors: Mg(2+)
  Location: Cell inner membrane; Multi-pass membrane protein
  Evidence for the pathway: by sequence model
Member: UDP-N-acetylglucosamine 1-carboxyvinyltransferase, gene murA (HSM_1584), UniProt B0UUW1, EC 2.5.1.7
  phosphoenolpyruvate + UDP-N-acetyl-alpha-D-glucosamine = UDP-N-acetyl-3-O-(1-carboxyvinyl)-alpha-D-glucosamine + phosphate [RHEA:18681]
  Location: Cytoplasm
  Evidence for the pathway: by sequence model
Member: UDP-N-acetylmuramate--L-alanine ligase, gene murC (HSM_0629), UniProt B0US68, EC 6.3.2.8
  UDP-N-acetyl-alpha-D-muramate + L-alanine + ATP = UDP-N-acetyl-alpha-D-muramoyl-L-alanine + ADP + phosphate + H(+) [RHEA:23372]
  Location: Cytoplasm
  Evidence for the pathway: by sequence model
Member: Glutamate racemase, gene murI (HSM_0550), UniProt B0URZ3, EC 5.1.1.3
  L-glutamate = D-glutamate [RHEA:12813]
  Evidence for the pathway: by sequence model
